Pathway: oxidative phosphorylation
Organism: Acanthamoeba castellanii (Amoeba)

Class: Energy metabolism

Member: Cytochrome c oxidase subunit 1+2, gene COX1/2, UniProt Q37370, EC 7.1.1.9
  4 Fe(II)-[cytochrome c] + O2 + 8 H(+)(in) => 4 Fe(III)-[cytochrome c] + 2 H2O + 4 H(+)(out) [RHEA:11436]
  Cofactors: heme, Cu cation
  Location: Mitochondrion inner membrane; Multi-pass membrane protein
  Evidence for the pathway: by similarity
